MNXR181025: thiosulfate:quinone oxidoreductase

Reaction: ubiquinol-9 + tetrathionate = 2 thiosulfate + ubiquinone-9
Mass and charge balanced.
Compounds:
- ubiquinol-9 (MNXM1094084; chebi:84424), C54H84O4, charge 0, SMILES COC1=C(O)C(C)=C(C/C=C(\C)CC/C=C(\C)CC/C=C(\C)CC/C=C(\C)CC/C=C(\C)CC/C=C(\C)CC/C=C(\C)CC/C=C(\C)CCC=C(C)C)C(O)=C1OC
- tetrathionate (MNXM1781; chebi:15226), O6S4, charge -2, SMILES O=S(=O)([O-])SSS(=O)(=O)[O-]
- thiosulfate (MNXM1094289; chebi:33542), HO3S2, charge -1, SMILES [H]SS(=O)(=O)[O-]
- ubiquinone-9 (MNXM1363635; chebi:18160), C54H82O4, charge 0, SMILES COC1=C(OC)C(=O)C(C/C=C(\C)CC/C=C(\C)CC/C=C(\C)CC/C=C(\C)CC/C=C(\C)CC/C=C(\C)CC/C=C(\C)CC/C=C(\C)CCC=C(C)C)=C(C)C1=O
EC numbers: 1.8.5.2 (thiosulfate dehydrogenase (quinone))

The same reaction in each source database:
- ModelSEED rxn35656 (thiosulfate:quinone oxidoreductase; 1.8.5.2-RXN.c.metaexp.CPD-9957_UBIQUINONE-9; TQO; thiosulfate dehydrogenase (quinone); thiosulfate oxidoreductase, tetrathionate-forming; thiosulfate:6-decylubiquinone oxidoreductase; thiosulphate:quinone oxidoreductase): 2 H2S2O3 + Ubiquinone-9 = Tetrathionate + ubiquinol(9)
- ModelSEED rxn35663 (thiosulfate:quinone oxidoreductase; 1.8.5.2-RXN.e.metaexp.CPD-9957_UBIQUINONE-9; TQO; thiosulfate dehydrogenase (quinone); thiosulfate oxidoreductase, tetrathionate-forming; thiosulfate:6-decylubiquinone oxidoreductase; thiosulphate:quinone oxidoreductase): 2 H2S2O3 + Ubiquinone-9 = Tetrathionate + ubiquinol(9)
